Intestinal barrier dysfunction and renal cellular signaling: mechanisms of leaky gut and downstream nephroprotective pathways
Gut microbiota-liver-kidney axis in diabetic kidney disease: mechanistic insights into amino acid metabolism and nutritional intervention strategies targeting natural bioactive compounds. Li-ya Sun, et al. Front Nutr. 2026 Apr 28;13(NA). PMC13160872, F6

Intestinal barrier dysfunction and renal cellular signaling: mechanisms of leaky gut and downstream nephroprotective pathways. This split-screen mechanistic diagram details the molecular events connecting intestinal barrier failure to renal cellular responses. Left panel (intestinal barrier dysfunction): the single-layer intestinal epithelium exhibits pathological features including disrupted tight junction proteins (ZO-1, occludin), attenuated mucus layer, and paracellular LPS translocation into subepithelial blood vessels. Hyperglycemia and elevated urea concentrations are depicted as barrier-damaging factors, while butyrate promotes tight junction restoration. Right panel (renal proximal tubular cell signaling): damage pathway (red): LPS engagement of TLR4 activates NF-κB, which translocates to the nucleus and induces pro-inflammatory cytokine transcription (IL-1β, TNF-α). Protection pathways: bile acids, particularly dehydrolithocholic acid (DHLCA), activate membrane-bound TGR5 and nuclear FXR. TGR5 signaling enhances mitochondrial biogenesis (depicted as glowing mitochondria), while FXR activation suppresses transforming growth factor-β1 (TGF-β1) and attenuates fibrogenesis. This dual protective mechanism highlights potential therapeutic targets for preserving renal function.ZO-1, zonula occludens-1; LPS, lipopolysaccharide; TLR4, Toll-like receptor 4; NF-κB, nuclear factor kappa B; IL-1β, interleukin-1β; TNF-α, tumor necrosis factor-α; DHLCA, dehydrolithocholic acid; TGR5, Takeda G protein-coupled receptor 5; FXR, farnesoid X receptor; TGF-β1, transforming growth factor-β1

Possible Homo sapiens genes, matched automatically to the figure's text: IRF6, GPBAR1, NFKB1, NR1H4, TLR4, TNF
